# Methdilazine H1-Antihistamine Action (SMP0059730, PW060674)

Organism: Homo sapiens
Category: Metabolite Pathway / Drug Action

## Description
Methdilazine is a first-generation phenothiazine H1-antihistamine. H1-antihistamines interfere with the agonist action of histamine at the H1 receptor and are administered to attenuate inflammatory process in order to treat conditions such as allergic rhinitis, allergic conjunctivitis, and urticaria. Reducing the activity of the NF-κB immune response transcription factor through the phospholipase C and the phosphatidylinositol (PIP2) signalling pathways also decreases antigen presentation and the expression of pro-inflammatory cytokines, cell adhesion molecules, and chemotactic factors. Furthermore, lowering calcium ion concentration leads to increased mast cell stability which reduces further histamine release. First-generation antihistamines readily cross the blood-brain barrier and cause sedation and other adverse central nervous system (CNS) effects (e.g. nervousness and insomnia). Second-generation antihistamines are more selective for H1-receptors of the peripheral nervous system (PNS) and do not cross the blood-brain barrier. Consequently, these newer drugs elicit fewer adverse drug reactions.

## Steps
1. Transport: Calcium [Endoplasmic Reticulum] => Calcium [Cytoplasm]; transporter: Inositol 1,4,5-trisphosphate receptor type 1 (ITPR1)
2. Histamine H1 receptor (Homo sapiens)_Gαq (Homo sapiens)_Guanosine diphosphate_Gβγ (Homo sapiens) (HRH1, GNAQ, GNB1, GNG2) => Histamine_Histamine H1 receptor (Homo sapiens) (HRH1) + Guanosine triphosphate_Gαq (Homo sapiens) (GNAQ) + Gβγ (GNB1, GNG2); in Cell Membrane
3. Water + phosphatidylinositol 4,5-bisphosphate => 1,2-diacyl-sn-glycerol + Inositol 1,4,5-trisphosphate; enzyme: 1-phosphatidylinositol 4,5-bisphosphate phosphodiesterase beta-1 (PLCB1); in Cell Membrane

## Regulation
[Guanosine triphosphate:Gαq] activates (+) Phospholipase C, beta 1
Histamine activates (+) [Histamine H1 receptor:Gαq:Guanosine diphosphate:Gβγ]
1,2-Diacyl-sn-glycerol activates (+) protein kinase C beta
Inositol 1,4,5-trisphosphate activates (+) Inositol 1,4,5-trisphosphate receptor type 1 (ITPR1)
protein kinase C beta activates (+) Nuclear factor NF-kappa-B p105 subunit (NFKB1)
Calcium activates (+) protein kinase C beta
Methdilazine inhibits (-) [Histamine:Histamine H1 receptor]

## Linked pathways
Mast Cells Release Histamine via Histamine

## Proteins
Gβ (GNB1, P62873); Protein kinase C beta type (PRKCB, P05771); Inositol 1,4,5-trisphosphate receptor type 1 (ITPR1, Q14643); Guanine nucleotide-binding protein G(q) subunit alpha (GNAQ, P50148); 1-phosphatidylinositol 4,5-bisphosphate phosphodiesterase beta-1 (PLCB1, Q9NQ66); Gγ (GNG2, P59768); Nuclear factor NF-kappa-B p105 subunit (NFKB1, P19838); Histamine H1 receptor (HRH1, P35367)

## Metabolites
1,2-diacyl-sn-glycerol; Calcium; Guanosine diphosphate; Guanosine triphosphate; Histamine; Inositol 1,4,5-trisphosphate; Methdilazine; Water; phosphatidylinositol 4,5-bisphosphate

## References
PMID 22035879, PMID 7913608, PMID 2174351, PMID 11118617, PMID 10760467, PMID 9628581, PMID 27108799, PMID 3095147, PMID 16710414, PMID 10833460, PMID 17974005